MNXR148071: 7,8-dihydroxykynurenate:oxygen 8,8a-oxidoreductase (decyclizing)

Reaction: H(+) (MNXM1) + 7,8-dihydroxykynurenate (MNXM2094) + O2 (MNXM735438) = 5-(3'-Carboxy-3'-oxopropenyl)-4,6-dihydroxypicolinate (MNXM733577)
Mass and charge balanced.
Compounds:
- H(+) (MNXM1; mnx:PROTON), H, charge 1, SMILES [H+]
- 7,8-dihydroxykynurenate (MNXM2094; chebi:58171), C10H6NO5, charge -1, SMILES O=C([O-])C1=NC2=C(O)C(O)=CC=C2C(O)=C1
- O2 (MNXM735438; chebi:15379), O2, charge 0, SMILES O=O
- 5-(3'-Carboxy-3'-oxopropenyl)-4,6-dihydroxypicolinate (MNXM733577; keggC:C05641), C10H7NO7, charge 0, SMILES O=C(O)C(=O)/C=C\C1=C(O)C=C(C(=O)O)NC1=O
EC numbers: 1.13.11.10 (7,8-dihydroxykynurenate 8,8a-dioxygenase)

The same reaction in each source database:
- KEGG R03253 (7,8-dihydroxykynurenate:oxygen 8,8a-oxidoreductase (decyclizing)): 7,8-Dihydroxykynurenate + Oxygen <=> 5-(3'-Carboxy-3'-oxopropenyl)-4,6-dihydroxypicolinate
